SynGO synapse annotation of Arhgef2
Organism: Rattus norvegicus
Type: Gene Ontology causal activity model
Rationale: Fig. 1C-D, S2. GEF-H1 coimmunoprecipitate with AMPA receptor subunit GluR1. Literal "In small-scale IPs of endogenous AMPA-R complexes using cortical neuronal cultures, GEF-H1 as well as stargazin (a known interactor of AMPA-Rs) was specifically coimmunoprecipitated with GluR1 as a part of AMPA-R complex in neurons. Neither GEF-H1 nor stargazin was detected in this co-IP when GluR1 antibody was blocked by the synthetic peptide (see Fig. 1C, Peptide +). For further analysis of GEF-H1 association with AMPA-R complex, GFP-tagged GEF-H1 (GFP-GEF-H1) was coexpressed with myctagged AMPA-R subunits in heterologous cells, and the GFPGEF-H1 was immunoprecipitated using an anti-GFP antibody (see Fig. 1D). Both GluR1 and GluR2 were specifically coimmunoprecipitated with GFP-GEF-H1. However, the efficiency of this co-IP with heterologous cell lysate was much lower than that with brain or neuronal lysates, suggesting that the interaction may be stabilized by other proteins or by posttranslational modifications in neurons. Surprisingly, a GluR1 mutant lacking the cytoplasmic C-terminal (R1Ctdeklta) was also coimmunoprecipitated with GFP-GEF-H1, indicating that the C-terminal of AMPA-R is not required for GEF-H1 binding (see Fig. 1D). On the other hand, GluR6 (a subunit of kainate receptors) was not coimmunoprecipitated with GFP-GEF-H1, indicating that the interaction between AMPA-Rs and GEF-H1 is specific (Fig. S2)." Fig. S3A, S4C-E. GEF-H1 is enriched in the PSD fractions. Triple immunofluorescence staining of cultured pyramidal hippocampal neurons using antibodies against GFP and GluR1 after transfection of GFP-GEF-H1 and mCherry demonstrated that GFP-GEF-H1 is localized in spines as puncta and the puncta are colocalized with GluR1 puncta in the spines. Together, these data suggest that GEF-H1 and AMPA-R may form a complex in the PSD. Literal: "Our biochemical and immunocytochemical analyses of GEF-H1 showed localization of GEF-H1 in postsynaptic density (PSD) and spines (Figs. S3A and S4C).". Experimental description: Rat cDNA, rat brain and rat cortical and hippocampal neuron cultures were used. Literal from Discussion: "In addition, the previous study (26) used rat GEF-H1 cDNA (encode 958 aa) that is shorter than our rat GEF-H1cDNA(encode 985 aa)." Literal form SI Methods: "Preparation of Rat Brain Lysate, Fractionation, and Solubilization" "Neuronal Cell Culture and Drug Treatments. Cortical and hippocampal neuron cultures were prepared and maintained as previously described (36)."

Annotated activities:
1. activity of Arhgef2 [cell fractionation, cell-based assay, confocal microscopy, immunodetection assay, over expression analysis, qualitative western immunoblotting: PMID 19208802]
   occurs in: postsynaptic density, intracellular component (part of glutamatergic synapse (part of hippocampal formation)) [PMID 19208802]

2. activity of Arhgef2 [cell fractionation, cell-based assay, confocal microscopy, immunodetection assay, over expression analysis, qualitative western immunoblotting: PMID 19208802]
   occurs in: postsynaptic density, intracellular component (part of glutamatergic synapse (part of cerebral cortex)) [PMID 19208802]

Gene products: Arhgef2